sog-5 (WB:WBGene00004938)
Organism: Caenorhabditis elegans
Type: Gene Ontology causal activity model

Annotated activities:
- WBGene00004938 acts causally upstream of or within embryo development ending in birth or egg hatching [PMID 8307319]
- WBGene00004938 acts causally upstream of or within germ cell development [PMID 8307319]